Curated chemical-gene interactions, Comparative Toxicogenomics Database
Organism: Sus scrofa

Interactions in context:
- CYP7A1 protein results in increased abundance of the compound (PMID 2407297)

Compound: Bile Acids and Salts (MeSH D001647)
